angiotensin I (1-7)
Homo sapiens, Comparative Toxicogenomics Database, MeSH C118790

Interactions in context:
- [ACE2 protein results in increased cleavage of AGT protein] which results in increased abundance of angiotensin I (1-7) (PMID 12623933)
- [2-(1-carboxy-2-(3-(3,5-dichlorobenzyl)-3H-imidazol-4-yl)ethylamino)-4-methylpentanoic acid affects the metabolism of AGT protein] which results in decreased abundance of angiotensin I (1-7) (PMID 27649628)
- [[Lisinopril co-treated with Thiorphan] affects the metabolism of AGT protein] which results in decreased abundance of angiotensin I (1-7) (PMID 27649628)
- [[Lisinopril co-treated with Thiorphan co-treated with N-benzyloxycarbonylprolylprolinal] affects the metabolism of AGT protein] which results in decreased abundance of angiotensin I (1-7) (PMID 27649628)
- N-benzyloxycarbonylprolylprolinal promotes the reaction [[2-(1-carboxy-2-(3-(3,5-dichlorobenzyl)-3H-imidazol-4-yl)ethylamino)-4-methylpentanoic acid affects the metabolism of AGT protein] which results in decreased abundance of angiotensin I (1-7)] (PMID 27649628)
- [[sodium arsenite results in increased abundance of Arsenic] which results in decreased secretion of AGT protein modified form] which results in decreased abundance of angiotensin I (1-7) (PMID 36669534)
